Pathway: AMP biosynthesis via de novo pathway
Organism: Cryptococcus deneoformans (strain B-3501A) (Cryptococcus neoformans var. neoformans serotype D)

Class: Purine metabolism

Sub-pathway: AMP from IMP
Step 1 of 2: Adenylosuccinate synthetase, gene CNBC2420, UniProt P0CQ35, EC 6.3.4.4
  IMP + L-aspartate + GTP = N(6)-(1,2-dicarboxyethyl)-AMP + GDP + phosphate + 2 H(+) [RHEA:15753]
  Cofactors: Mg(2+)
  Location: Cytoplasm
  Evidence for the pathway: by sequence model
